A pathway in Bos taurus.

Steps of the pathway:
- NAd is converted to NAd (catalysed by OCT2; Reactome REACT_15341; Noradrenaline is cleared from the synaptic cleft by Noaradrenaline uptake transporter. This reaction is carried out by neurons as well as astrocytes.; PMID 9260930)
- HIALD + NAD+ is converted to NADH + HIAA + H⁺ (catalysed by aldehyde dehydrogenase, mitochondrial, tetramer; Reactome REACT_15407; 5-hydroxyindole acetaldehyde is then catalyzed by aldehyde dehydrogenase to form 5-hydroxyindole acetic acid; PMID 17010132, 8778744)
- AdoMet + 5HT-N-CH3 is converted to HCYS + 5HT-N-CH3 (catalysed by COMT; Reactome REACT_15553; 3,4-dihydroxyphenylacetic acid, generated after oxidation of dopamine by monoamineoxidase, is methylated by catecholamine o-methyltransferase to homovanillic acid.)
- Na⁺ + DA is converted to Na⁺ + DA (catalysed by SLC6A3; Reactome REACT_15468; The human gene SLC6A3 encodes the sodium-dependent dopamine transporter, DAT which mediates the re-uptake of dopamine from the synaptic cleft (Vandenbergh DJ et al, 2000). Dopamine can then be degraded by either COMT or monoamine oxidase.; PMID 10889531)
- O₂ + 5HT + H₂O is converted to H₂O₂ + HIALD + NH₃ (catalysed by MAOA-FAD complex; Reactome REACT_1795; At the beginning of this reaction, 1 molecule of 'Oxygen', 1 molecule of 'H₂O', and 1 molecule of '5-Hydroxytryptamine' are present. At the end of this reaction, 1 molecule of 'NH₃', 1 molecule of '5-Hydroxyindoleacetaldehyde', and 1 molecule of 'H₂O₂' are present. This reaction takes place in the 'mitochondrial outer membrane' and is mediated by the 'amine oxidase activity' of 'MAOA-FAD complex'.; PMID 6408492)
- DA + AdoMet is converted to CDNB + AdoHcy (catalysed by COMT; Reactome REACT_15531; Dopamine in the cytosol is metabolized to 3-methoxytyramine by catecholamine o-methyltransferase (COMT), which uses s-adenosylmethionine as a methyl group donor.)
- O₂ + H₂O + DA is converted to NH₃ + 5HT-N-CH3 (catalysed by MAOA-FAD complex; Reactome REACT_15485; Dopamine is oxidized to 3,4-dihydroxyphenylacetic acid by monoamine oxidase.)
- 5HT + Na⁺ is converted to Na⁺ + 5HT (catalysed by Sodium dependent Serotonin transporter; Reactome REACT_15458; The human gene SLC6A4 encodes the sodium-dependent serotonin transporter 5HTT which mediates the re-uptake of serotonin from the synaptic cleft thus terminating the action of serotonin (Canli T and Lesch KP, 2007). The serotonin taken up in the cytosol from the synaptic cleft may be recycled into synaptic vesicles or metabolized.; PMID 17726476)
- H₂O + AcCho is converted to acetate + Cho (catalysed by ACHE oligomer; Reactome REACT_14816; Acetylcholinesterase (ACHE) oligomers (comprising monomers, dimers and tetramers), anchored to the extracellular side of the plasma membrane, hydrolyze acetylcholine (AcCho) to form choline (Cho) and acetate (Weinstock & Groner 2008, Velan et al. 1991, Kryger et al. 2000). Acetylcholine from the synaptic cleft is degraded into inactive molecules, Cho and acetate by ACHE, which is located in the synaptic cleft (Weinstock & Groner 2008).; PMID 18457821, 1748670, 11053835)
- H₂O + O₂ + CDNB is converted to CDNB + NH₃ + 5HT-N-CH3 + H₂O₂ (catalysed by MAOA-FAD complex; Reactome REACT_15434; 3-methoxytyramine generated by COMT after methylation of dopamine is oxidized into homovanillic acid by monoamine oxidase A)

Also drawn, without a connecting line: ALDH2; FAD [mitochondrial outer membrane]:MAOA complex; SLC22A2

Gene products (5): ALDH2, MAOA, SLC22A2, COMT, SLC6A3

Small molecules: HIAA (CHEBI:27823), H₂O (CHEBI:15377), CDNB (CHEBI:34718), FAD [mitochondrial outer membrane] (CHEBI:16238), 5HT (CHEBI:28790), NH₃ (CHEBI:16134), H₂O₂ (CHEBI:16240), NAD+ (CHEBI:15846), Na⁺ (CHEBI:29101), AdoMet (CHEBI:15414), O₂ (CHEBI:15379), AcCho (CHEBI:15355), DA (CHEBI:18243), 5HT-N-CH3 (CHEBI:3210), H⁺ (CHEBI:15378), HIALD (CHEBI:50157), Cho (CHEBI:15354), acetate (CHEBI:30089), HCYS (CHEBI:17230), NAd (CHEBI:18357), AdoHcy (CHEBI:16680), NADH (CHEBI:16908)

Pathway name: Neurotransmitter clearance in synaptic cleft
Bos taurus pathway, WikiPathways WP3165
This pathway was inferred from Homo sapiens pathway WP1870 with a 83.0% conversion rate.
Classified as: signaling pathway pertinent to the brain and nervous system; signaling pathway

Neurotransmitter released in the synaptic cleft binds to specific  receptors on the post-synaptic cell and the excess of the neurotransmitter is cleared to prevent over activation of the post-synaptic cell. The neurotransmitter is cleared by either re-uptake by the pre-synaptic neuron, diffusion in the perisynaptic area, uptake by astrocytes surrounding the synaptic cleft or enzymatic degradation of the neurotransmitter. This topic will be annotated in a future release.Original Pathway at Reactome.

Diagram labels: MAOA-FAD complex [mitochondrial outer membrane]; aldehyde dehydrogenase, mitochondrial, tetramer [mitochondrial matrix]
Notes on components:
- OCT2: This CandidateSet contains sequences identified by William Pearson's analysis of Reactome catalyst entities. Catalyst entity sequences were used to identify analagous sequences that shared overall homology and active site homology. Sequences in this Candidate set were identified in an April 24, 2012 analysis.
Literature for components:
- ALDH2: PMID 4065146, 18196
References:
- Vandenbergh DJ, Thompson MD, Cook EH, Bendahhou E, Nguyen T, Krasowski MD, Zarrabian D, Comings D, Sellers EM, Tyndale RF, George SR, O'Dowd BF, Uhl GR. Human dopamine transporter gene: coding region conservation among normal, Tourette's disorder, alcohol dependence and attention-deficit hyperactivity disorder populations. . PMID 10889531
- Greenfield NJ, Pietruszko R. Two aldehyde dehydrogenases from human liver. Isolation via affinity chromatography and characterization of the isozymes. . PMID 18196
- O'Carroll AM, Fowler CJ, Phillips JP, Tobbia I, Tipton KF. The deamination of dopamine by human brain monoamine oxidase. Specificity for the two enzyme forms in seven brain regions. . PMID 6408492
- Canli T, Lesch KP. Long story short: the serotonin transporter in emotion regulation and social cognition. . PMID 17726476
- Hempel J, Kaiser R, Jörnvall H. Mitochondrial aldehyde dehydrogenase from human liver. Primary structure, differences in relation to the cytosolic enzyme, and functional correlations. . PMID 4065146
- Kryger G, Harel M, Giles K, Toker L, Velan B, Lazar A, Kronman C, Barak D, Ariel N, Shafferman A, Silman I, Sussman JL. Structures of recombinant native and E202Q mutant human acetylcholinesterase complexed with the snake-venom toxin fasciculin-II. . PMID 11053835
- Beck O, Helander A, Carlsson S, Borg S. Changes in serotonin metabolism during treatment with the aldehyde dehydrogenase inhibitors disulfiram and cyanamide. . PMID 8778744
- Fernandez E, Koek W, Ran Q, Gerhardt GA, France CP, Strong R. Monoamine metabolism and behavioral responses to ethanol in mitochondrial aldehyde dehydrogenase knockout mice. . PMID 17010132
- Gorboulev V, Ulzheimer JC, Akhoundova A, Ulzheimer-Teuber I, Karbach U, Quester S, Baumann C, Lang F, Busch AE, Koepsell H. Cloning and characterization of two human polyspecific organic cation transporters. . PMID 9260930
- Velan B, Grosfeld H, Kronman C, Leitner M, Gozes Y, Lazar A, Flashner Y, Marcus D, Cohen S, Shafferman A. The effect of elimination of intersubunit disulfide bonds on the activity, assembly, and secretion of recombinant human acetylcholinesterase. Expression of acetylcholinesterase Cys-580----Ala mutant. . PMID 1748670
- Weinstock M, Groner E. Rational design of a drug for Alzheimer's disease with cholinesterase inhibitory and neuroprotective activity. . PMID 18457821